CSK: innate immunity interactions
Curated in InnateDB. Organism: Homo sapiens.

CSK interacts with Jun (physical association). anti tag coimmunoprecipitation, epithelial cell of lung, non-small cell lung cancer cell line, PMID 19818398
CSK physically interacts with LILRB1 (physical interaction). coimmunoprecipitation, T cell, T-lymphocyte cell line, PMID 15474475; affinity chromatography technology, T cell, T-lymphocyte cell line, PMID 15474475